Lipopolysaccharide biosynthesis in Burkholderia pseudomallei (strain K96243)

Class: Bacterial outer membrane biogenesis

Member: 2-dehydro-3-deoxyphosphooctonate aldolase 1, gene kdsA1 (BPSL2271), UniProt Q63SP9, EC 2.5.1.55
  D-arabinose 5-phosphate + phosphoenolpyruvate + H2O = 3-deoxy-alpha-D-manno-2-octulosonate-8-phosphate + phosphate [RHEA:14053]
  Location: Cytoplasm
  Evidence for the pathway: by sequence model
Member: 2-dehydro-3-deoxyphosphooctonate aldolase 2, gene kdsA2 (BPSL2772), UniProt Q63RA1, EC 2.5.1.55
  D-arabinose 5-phosphate + phosphoenolpyruvate + H2O = 3-deoxy-alpha-D-manno-2-octulosonate-8-phosphate + phosphate [RHEA:14053]
  Location: Cytoplasm
  Evidence for the pathway: by sequence model
Member: 3-deoxy-manno-octulosonate cytidylyltransferase, gene kdsB (BPSL0876), UniProt Q63WL5, EC 2.7.7.38
  3-deoxy-alpha-D-manno-oct-2-ulosonate + CTP = CMP-3-deoxy-beta-D-manno-octulosonate + diphosphate [RHEA:23448]
  Location: Cytoplasm
  Evidence for the pathway: by sequence model
